RHEA:42752: 23S rRNA (pseudouridine(1915)-N(3))-methyltransferase (part 1 of 3)

Enzyme classification: EC 2.1.1.177, 23S rRNA (pseudouridine(1915)-N(3))-methyltransferase
Equation: pseudouridine(1915) in 23S rRNA + S-adenosyl-L-methionine = N(3)-methylpseudouridine(1915) in 23S rRNA + S-adenosyl-L-homocysteine + H(+)
Left side:
- pseudouridine(1915) in 23S rRNA: GENERIC:10221; reactive part psi-uridine residue (CHEBI:65314, position 1915)
- S-adenosyl-L-methionine [S-adenosyl-L-methionine zwitterion]: CHEBI:59789; formula C15H23N6O5S, charge 1; SMILES C[S+](CC[C@H]([NH3+])C(=O)[O-])C[C@H]1O[C@@H](n2cnc3c(N)ncnc32)[C@H](O)[C@@H]1O
Right side:
- N(3)-methylpseudouridine(1915) in 23S rRNA: GENERIC:10222; reactive part N(3)-methylpseudouridine 5'-phosphate residue (CHEBI:74486, position 1915)
- S-adenosyl-L-homocysteine [S-adenosyl-L-homocysteine zwitterion]: CHEBI:57856; formula C14H20N6O5S, charge 0; SMILES Nc1ncnc2c1ncn2[C@@H]1O[C@H](CSCC[C@H]([NH3+])C(=O)[O-])[C@@H](O)[C@H]1O
- H(+) [hydron]: CHEBI:15378; formula H, charge 1; SMILES [H+]
Reaction SMILES (left to right): *O[C@H]1[C@@H](O)[C@H](C2=CNC(=O)NC2=O)O[C@@H]1COP(*)(=O)[O-].C[S+](CC[C@H]([NH3+])C(=O)[O-])C[C@H]1O[C@@H](N2C=NC3=C2N=CN=C3N)[C@H](O)[C@@H]1O>>*O[C@H]1[C@@H](O)[C@H](C2=CNC(=O)N(C)C2=O)O[C@@H]1COP(*)(=O)[O-].NC1=NC=NC2=C1N=CN2[C@@H]1O[C@H](CSCC[C@H]([NH3+])C(=O)[O-])[C@@H](O)[C@H]1O.[H+]
Status: approved, chemically balanced.
Cross-references: EcoCyc RXN-11592; MetaCyc RXN-11592

Enzymes curated in Swiss-Prot (618 proteins, 614 organisms):
- Escherichia coli (strain K12): rlmH, Ribosomal RNA large subunit methyltransferase H (P0A8I8; experimental; PMID:18755835, PMID:18755836, PMID:20817755, PMID:28428565)
- Acetivibrio thermocellus (strain ATCC 27405 / DSM 1237 / JCM 9322 / NBRC 103400 / NCIMB 10682 / NRRL B-4536 / VPI 7372) (Clostridium thermocellum): rlmH, Ribosomal RNA large subunit methyltransferase H (A3DHU9; by sequence model)
- Acholeplasma laidlawii (strain PG-8A): rlmH, Ribosomal RNA large subunit methyltransferase H (A9NEQ8; by sequence model)
- Acidiphilium cryptum (strain JF-5): rlmH, Ribosomal RNA large subunit methyltransferase H (A5FYS5; by sequence model)
- Acidithiobacillus ferrooxidans (strain ATCC 23270 / DSM 14882 / CIP 104768 / NCIMB 8455) (Ferrobacillus ferrooxidans (strain ATCC 23270)): rlmH, Ribosomal RNA large subunit methyltransferase H (B7J9S3; by sequence model)
- Acidithiobacillus ferrooxidans (strain ATCC 53993 / BNL-5-31) (Leptospirillum ferrooxidans (ATCC 53993)): rlmH, Ribosomal RNA large subunit methyltransferase H (B5EPW2; by sequence model)
- Acidovorax ebreus (strain TPSY) (Diaphorobacter sp. (strain TPSY)): rlmH, Ribosomal RNA large subunit methyltransferase H (B9MJ26; by sequence model)
- Acidovorax sp. (strain JS42): rlmH, Ribosomal RNA large subunit methyltransferase H (A1W757; by sequence model)
- Acinetobacter baumannii (strain AB0057): rlmH, Ribosomal RNA large subunit methyltransferase H (B7I8V1; by sequence model)
- Acinetobacter baumannii (strain AB307-0294): rlmH, Ribosomal RNA large subunit methyltransferase H (B7GXS8; by sequence model)
- Acinetobacter baumannii (strain ACICU): rlmH, Ribosomal RNA large subunit methyltransferase H (B2HVT7; by sequence model)
- Acinetobacter baumannii (strain ATCC 17978 / DSM 105126 / CIP 53.77 / LMG 1025 / NCDC KC755 / 5377): rlmH, Ribosomal RNA large subunit methyltransferase H (A3M3G7; by sequence model)
- Acinetobacter baumannii (strain AYE): rlmH, Ribosomal RNA large subunit methyltransferase H (B0V9Q3; by sequence model)
- Acinetobacter baumannii (strain SDF): rlmH, Ribosomal RNA large subunit methyltransferase H (B0VSA3; by sequence model)
- Acinetobacter baylyi (strain ATCC 33305 / BD413 / ADP1): rlmH, Ribosomal RNA large subunit methyltransferase H (O52828; by sequence model)
- Actinobacillus pleuropneumoniae serotype 3 (strain JL03): rlmH, Ribosomal RNA large subunit methyltransferase H (B0BRS6; by sequence model)
- Actinobacillus pleuropneumoniae serotype 5b (strain L20): rlmH, Ribosomal RNA large subunit methyltransferase H (A3N2P8; by sequence model)
- Actinobacillus pleuropneumoniae serotype 7 (strain AP76): rlmH, Ribosomal RNA large subunit methyltransferase H (B3H2J7; by sequence model)
- Actinobacillus succinogenes (strain ATCC 55618 / DSM 22257 / CCUG 43843 / 130Z): rlmH, Ribosomal RNA large subunit methyltransferase H (A6VM72; by sequence model)
- Aeromonas hydrophila subsp. hydrophila (strain ATCC 7966 / DSM 30187 / BCRC 13018 / CCUG 14551 / JCM 1027 / KCTC 2358 / NCIMB 9240 / NCTC 8049): rlmH, Ribosomal RNA large subunit methyltransferase H (A0KN93; by sequence model)
- Aeromonas salmonicida (strain A449): rlmH, Ribosomal RNA large subunit methyltransferase H (A4SJW3; by sequence model)
- Afipia carboxidovorans (strain ATCC 49405 / DSM 1227 / KCTC 32145 / OM5) (Oligotropha carboxidovorans): rlmH, Ribosomal RNA large subunit methyltransferase H (B6JD16; by sequence model)
- Agrobacterium fabrum (strain C58 / ATCC 33970) (Agrobacterium tumefaciens (strain C58)): rlmH, Ribosomal RNA large subunit methyltransferase H (Q8UBS4; by sequence model)
- Akkermansia muciniphila (strain ATCC BAA-835 / DSM 22959 / JCM 33894 / BCRC 81048 / CCUG 64013 / CIP 107961 / Muc): rlmH, Ribosomal RNA large subunit methyltransferase H (B2URH6; by sequence model)
- Albidiferax ferrireducens (strain ATCC BAA-621 / DSM 15236 / T118) (Rhodoferax ferrireducens): rlmH, Ribosomal RNA large subunit methyltransferase H (Q21WP8; by sequence model)
- Alcanivorax borkumensis (strain ATCC 700651 / DSM 11573 / NCIMB 13689 / SK2): rlmH, Ribosomal RNA large subunit methyltransferase H (Q0VN46; by sequence model)
- Aliarcobacter butzleri (strain RM4018) (Arcobacter butzleri): rlmH, Ribosomal RNA large subunit methyltransferase H (A8ERZ9; by sequence model)
- Aliivibrio fischeri (strain ATCC 700601 / ES114) (Vibrio fischeri): rlmH, Ribosomal RNA large subunit methyltransferase H (Q5E6V2; by sequence model)
- Aliivibrio fischeri (strain MJ11) (Vibrio fischeri): rlmH, Ribosomal RNA large subunit methyltransferase H (B5FBK3; by sequence model)
- Aliivibrio salmonicida (strain LFI1238) (Vibrio salmonicida (strain LFI1238)): rlmH, Ribosomal RNA large subunit methyltransferase H (B6EIM8; by sequence model)
- Alkalilimnicola ehrlichii (strain ATCC BAA-1101 / DSM 17681 / MLHE-1): rlmH, Ribosomal RNA large subunit methyltransferase H (Q0ABM7; by sequence model)
- Alkaliphilus metalliredigens (strain QYMF): rlmH, Ribosomal RNA large subunit methyltransferase H (A6TX97; by sequence model)
- Alkaliphilus oremlandii (strain OhILAs) (Clostridium oremlandii (strain OhILAs)): rlmH, Ribosomal RNA large subunit methyltransferase H (A8MKH4; by sequence model)
- Anaeromyxobacter dehalogenans (strain 2CP-C): rlmH, Ribosomal RNA large subunit methyltransferase H (Q2IMI1; by sequence model)
- Anaeromyxobacter dehalogenans (strain ATCC BAA-258 / DSM 21875 / 2CP-1): rlmH, Ribosomal RNA large subunit methyltransferase H (B8J916; by sequence model)
- Anaeromyxobacter sp. (strain Fw109-5): rlmH, Ribosomal RNA large subunit methyltransferase H (A7H6X6; by sequence model)
- Anaeromyxobacter sp. (strain K): rlmH, Ribosomal RNA large subunit methyltransferase H (B4UM78; by sequence model)
- Aromatoleum aromaticum (strain DSM 19018 / LMG 30748 / EbN1) (Azoarcus sp. (strain EbN1)): rlmH, Ribosomal RNA large subunit methyltransferase H (Q5P2U2; by sequence model)
- Azoarcus olearius: rlmH, Ribosomal RNA large subunit methyltransferase H (A1KBL9; by sequence model)
- Azorhizobium caulinodans (strain ATCC 43989 / DSM 5975 / JCM 20966 / LMG 6465 / NBRC 14845 / NCIMB 13405 / ORS 571): rlmH, Ribosomal RNA large subunit methyltransferase H (A8HS37; by sequence model)
- Azotobacter vinelandii (strain DJ / ATCC BAA-1303): rlmH, Ribosomal RNA large subunit methyltransferase H (C1DMQ3; by sequence model)
- Bacillus anthracis: rlmH, Ribosomal RNA large subunit methyltransferase H (P59730; by sequence model)
- Bacillus anthracis (strain CDC 684 / NRRL 3495): rlmH, Ribosomal RNA large subunit methyltransferase H (C3LGR6; by sequence model)
- Bacillus cereus (strain ATCC 10987 / NRS 248): rlmH, Ribosomal RNA large subunit methyltransferase H (Q72WX0; by sequence model)
- Bacillus cereus (strain ATCC 14579 / DSM 31 / CCUG 7414 / JCM 2152 / NBRC 15305 / NCIMB 9373 / NCTC 2599 / NRRL B-3711): rlmH, Ribosomal RNA large subunit methyltransferase H (P59731; by sequence model)
- Bacillus cereus (strain B4264): rlmH, Ribosomal RNA large subunit methyltransferase H (B7HGB9; by sequence model)
- Bacillus cereus (strain G9842): rlmH, Ribosomal RNA large subunit methyltransferase H (B7IS03; by sequence model)
- Bacillus cereus (strain ZK / E33L): rlmH, Ribosomal RNA large subunit methyltransferase H (Q630E3; by sequence model)
- Bacillus cytotoxicus (strain DSM 22905 / CIP 110041 / 391-98 / NVH 391-98): rlmH, Ribosomal RNA large subunit methyltransferase H (A7GVM2; by sequence model)
- Bacillus licheniformis (strain ATCC 14580 / DSM 13 / JCM 2505 / CCUG 7422 / NBRC 12200 / NCIMB 9375 / NCTC 10341 / NRRL NRS-1264 / Gibson 46): rlmH, Ribosomal RNA large subunit methyltransferase H (Q65CS8; by sequence model)
- Bacillus mycoides (strain KBAB4) (Bacillus weihenstephanensis): rlmH, Ribosomal RNA large subunit methyltransferase H (A9VTJ5; by sequence model)
- Bacillus pumilus (strain SAFR-032): rlmH, Ribosomal RNA large subunit methyltransferase H (A8FJA3; by sequence model)
- Bacillus subtilis (strain 168): rlmH, Ribosomal RNA large subunit methyltransferase H (Q45601; by sequence model)
- Bacillus thuringiensis (strain Al Hakam): rlmH, Ribosomal RNA large subunit methyltransferase H (A0RLN8; by sequence model)
- Bacillus thuringiensis subsp. konkukian (strain 97-27): rlmH, Ribosomal RNA large subunit methyltransferase H (Q6HAH7; by sequence model)
- Bacillus velezensis (strain DSM 23117 / BGSC 10A6 / LMG 26770 / FZB42) (Bacillus amyloliquefaciens subsp. plantarum): rlmH, Ribosomal RNA large subunit methyltransferase H (A7ZAL8; by sequence model)
- Bacteroides fragilis (strain ATCC 25285 / DSM 2151 / CCUG 4856 / JCM 11019 / LMG 10263 / NCTC 9343 / Onslow / VPI 2553 / EN-2): rlmH, Ribosomal RNA large subunit methyltransferase H (Q5LFI4; by sequence model)
- Bacteroides fragilis (strain YCH46): rlmH, Ribosomal RNA large subunit methyltransferase H (Q64WA8; by sequence model)
- Bacteroides thetaiotaomicron (strain ATCC 29148 / DSM 2079 / JCM 5827 / CCUG 10774 / NCTC 10582 / VPI-5482 / E50): rlmH, Ribosomal RNA large subunit methyltransferase H (Q8A7G2; by sequence model)
- Bartonella bacilliformis (strain ATCC 35685 / KC583 / Herrer 020/F12,63): rlmH, Ribosomal RNA large subunit methyltransferase H (A1URN9; by sequence model)
- Bartonella henselae (strain ATCC 49882 / DSM 28221 / CCUG 30454 / Houston 1) (Rochalimaea henselae): rlmH, Ribosomal RNA large subunit methyltransferase H (Q6G4Y7; by sequence model)
- Bartonella tribocorum (strain DSM 28219 / CCUG 45778 / CIP 105476 / IBS 506): rlmH, Ribosomal RNA large subunit methyltransferase H (A9IMC0; by sequence model)
- Bdellovibrio bacteriovorus (strain ATCC 15356 / DSM 50701 / NCIMB 9529 / HD100): rlmH, Ribosomal RNA large subunit methyltransferase H (Q6MGS7; by sequence model)
- Beijerinckia indica subsp. indica (strain ATCC 9039 / DSM 1715 / NCIMB 8712): rlmH, Ribosomal RNA large subunit methyltransferase H (B2IKW1; by sequence model)
- Bifidobacterium adolescentis (strain ATCC 15703 / DSM 20083 / NCTC 11814 / E194a): rlmH, Ribosomal RNA large subunit methyltransferase H (A1A0L0; by sequence model)
- Bifidobacterium animalis subsp. lactis (strain AD011): rlmH, Ribosomal RNA large subunit methyltransferase H (B8DTN1; by sequence model)
- Bifidobacterium longum (strain DJO10A): rlmH, Ribosomal RNA large subunit methyltransferase H (B3DPH4; by sequence model)
- Bifidobacterium longum (strain NCC 2705): rlmH, Ribosomal RNA large subunit methyltransferase H (Q8G4X1; by sequence model)
- Bifidobacterium longum subsp. infantis (strain ATCC 15697 / DSM 20088 / JCM 1222 / NCTC 11817 / S12): rlmH, Ribosomal RNA large subunit methyltransferase H (B7GNR6; by sequence model)
- Bordetella avium (strain 197N): rlmH, Ribosomal RNA large subunit methyltransferase H (Q2KYV4; by sequence model)
- Bordetella bronchiseptica (strain ATCC BAA-588 / NCTC 13252 / RB50) (Alcaligenes bronchisepticus): rlmH, Ribosomal RNA large subunit methyltransferase H (Q7WL83; by sequence model)
- Bordetella parapertussis (strain 12822 / ATCC BAA-587 / NCTC 13253): rlmH, Ribosomal RNA large subunit methyltransferase H (Q7W7U3; by sequence model)
- Bordetella pertussis (strain Tohama I / ATCC BAA-589 / NCTC 13251): rlmH, Ribosomal RNA large subunit methyltransferase H (Q7VWE4; by sequence model)
- Bordetella petrii (strain ATCC BAA-461 / DSM 12804 / CCUG 43448 / CIP 107267 / Se-1111R): rlmH, Ribosomal RNA large subunit methyltransferase H (A9ITN7; by sequence model)
- Bradyrhizobium diazoefficiens (strain JCM 10833 / BCRC 13528 / IAM 13628 / NBRC 14792 / USDA 110): rlmH, Ribosomal RNA large subunit methyltransferase H (Q89X82; by sequence model)
- Bradyrhizobium sp. (strain BTAi1 / ATCC BAA-1182): rlmH, Ribosomal RNA large subunit methyltransferase H (A5E958; by sequence model)
- Bradyrhizobium sp. (strain ORS 278): rlmH, Ribosomal RNA large subunit methyltransferase H (A4YKE8; by sequence model)
- Brevibacillus brevis (strain 47 / JCM 6285 / NBRC 100599): rlmH, Ribosomal RNA large subunit methyltransferase H (C0ZA28; by sequence model)
- Brucella abortus (strain 2308): rlmH, Ribosomal RNA large subunit methyltransferase H (Q2YLJ0; by sequence model)
- Brucella abortus (strain S19): rlmH, Ribosomal RNA large subunit methyltransferase H (B2S801; by sequence model)
- Brucella abortus biovar 1 (strain 9-941): rlmH, Ribosomal RNA large subunit methyltransferase H (Q57B50; by sequence model)
- Brucella anthropi (strain ATCC 49188 / DSM 6882 / CCUG 24695 / JCM 21032 / LMG 3331 / NBRC 15819 / NCTC 12168 / Alc 37) (Ochrobactrum anthropi): rlmH, Ribosomal RNA large subunit methyltransferase H (A6WXS5; by sequence model)
- Brucella melitensis biotype 1 (strain ATCC 23456 / CCUG 17765 / NCTC 10094 / 16M): rlmH, Ribosomal RNA large subunit methyltransferase H (P67516; by sequence model)
- Brucella melitensis biotype 2 (strain ATCC 23457): rlmH, Ribosomal RNA large subunit methyltransferase H (C0RF89; by sequence model)
- Brucella ovis (strain ATCC 25840 / 63/290 / NCTC 10512): rlmH, Ribosomal RNA large subunit methyltransferase H (A5VSI0; by sequence model)
- Brucella suis biovar 1 (strain 1330): rlmH, Ribosomal RNA large subunit methyltransferase H (P67517; by sequence model)
- Burkholderia ambifaria (strain ATCC BAA-244 / DSM 16087 / CCUG 44356 / LMG 19182 / AMMD) (Burkholderia cepacia (strain AMMD)): rlmH, Ribosomal RNA large subunit methyltransferase H (Q0BD80; by sequence model)
- Burkholderia ambifaria (strain MC40-6): rlmH, Ribosomal RNA large subunit methyltransferase H (B1YU55; by sequence model)
- Burkholderia cenocepacia (strain ATCC BAA-245 / DSM 16553 / LMG 16656 / NCTC 13227 / J2315 / CF5610) (Burkholderia cepacia (strain J2315)): rlmH, Ribosomal RNA large subunit methyltransferase H (B4E5S1; by sequence model)
- Burkholderia cenocepacia (strain HI2424): rlmH, Ribosomal RNA large subunit methyltransferase H (A0K973; by sequence model)
- Burkholderia lata (strain ATCC 17760 / DSM 23089 / LMG 22485 / NCIMB 9086 / R18194 / 383): rlmH, Ribosomal RNA large subunit methyltransferase H (Q39E96; by sequence model)
- Burkholderia mallei (strain ATCC 23344): rlmH, Ribosomal RNA large subunit methyltransferase H (Q62II5; by sequence model)
- Burkholderia mallei (strain NCTC 10229): rlmH, Ribosomal RNA large subunit methyltransferase H (A2S4B8; by sequence model)
- Burkholderia mallei (strain NCTC 10247): rlmH, Ribosomal RNA large subunit methyltransferase H (A3MI42; by sequence model)
- Burkholderia mallei (strain SAVP1): rlmH, Ribosomal RNA large subunit methyltransferase H (A1V2F7; by sequence model)
- Burkholderia multivorans (strain ATCC 17616 / 249): rlmH, Ribosomal RNA large subunit methyltransferase H (A9AJJ5; by sequence model)
- Burkholderia orbicola (strain AU 1054): rlmH, Ribosomal RNA large subunit methyltransferase H (Q1BUW4; by sequence model)
- Burkholderia orbicola (strain MC0-3): rlmH, Ribosomal RNA large subunit methyltransferase H (B1JW46; by sequence model)
- Burkholderia pseudomallei (strain 1106a): rlmH, Ribosomal RNA large subunit methyltransferase H (A3NT43; by sequence model)
- Burkholderia pseudomallei (strain 1710b): rlmH, Ribosomal RNA large subunit methyltransferase H (Q3JUG4; by sequence model)
- Burkholderia pseudomallei (strain 668): rlmH, Ribosomal RNA large subunit methyltransferase H (A3N7F4; by sequence model)
- Burkholderia pseudomallei (strain K96243): rlmH, Ribosomal RNA large subunit methyltransferase H (Q63VT4; by sequence model)
- Burkholderia thailandensis (strain ATCC 700388 / DSM 13276 / CCUG 48851 / CIP 106301 / E264): rlmH, Ribosomal RNA large subunit methyltransferase H (Q2SZT5; by sequence model)
- Burkholderia vietnamiensis (strain G4 / LMG 22486) (Burkholderia cepacia (strain R1808)): rlmH, Ribosomal RNA large subunit methyltransferase H (A4JGI0; by sequence model)
- Caldanaerobacter subterraneus subsp. tengcongensis (strain DSM 15242 / JCM 11007 / NBRC 100824 / MB4) (Thermoanaerobacter tengcongensis): rlmH2, Ribosomal RNA large subunit methyltransferase H 2 (Q8R6V3; by sequence model); rlmH1, Ribosomal RNA large subunit methyltransferase H 1 (Q8R6V4; by sequence model)
- Caldicellulosiruptor bescii (strain ATCC BAA-1888 / DSM 6725 / KCTC 15123 / Z-1320) (Anaerocellum thermophilum): rlmH, Ribosomal RNA large subunit methyltransferase H (B9MR74; by sequence model)
- Caldicellulosiruptor saccharolyticus (strain ATCC 43494 / DSM 8903 / Tp8T 6331): rlmH, Ribosomal RNA large subunit methyltransferase H (A4XJN7; by sequence model)
- Campylobacter concisus (strain 13826): rlmH, Ribosomal RNA large subunit methyltransferase H (A7ZC60; by sequence model)
- Campylobacter curvus (strain 525.92): rlmH, Ribosomal RNA large subunit methyltransferase H (A7H000; by sequence model)
- Campylobacter fetus subsp. fetus (strain 82-40): rlmH, Ribosomal RNA large subunit methyltransferase H (A0RMM1; by sequence model)
- Campylobacter hominis (strain ATCC BAA-381 / DSM 21671 / CCUG 45161 / LMG 19568 / NCTC 13146 / CH001A): rlmH, Ribosomal RNA large subunit methyltransferase H (A7I0T3; by sequence model)
- Campylobacter jejuni (strain RM1221): rlmH, Ribosomal RNA large subunit methyltransferase H (Q5HX40; by sequence model)
- Campylobacter jejuni subsp. doylei (strain ATCC BAA-1458 / RM4099 / 269.97): rlmH, Ribosomal RNA large subunit methyltransferase H (A7H1K5; by sequence model)
- Campylobacter jejuni subsp. jejuni serotype O:2 (strain ATCC 700819 / NCTC 11168): rlmH, Ribosomal RNA large subunit methyltransferase H (Q9PJ01; by sequence model)
- Campylobacter jejuni subsp. jejuni serotype O:23/36 (strain 81-176): rlmH, Ribosomal RNA large subunit methyltransferase H (A1VXK9; by sequence model)
- Campylobacter jejuni subsp. jejuni serotype O:6 (strain 81116 / NCTC 11828): rlmH, Ribosomal RNA large subunit methyltransferase H (A8FJT1; by sequence model)
- Campylobacter lari (strain RM2100 / D67 / ATCC BAA-1060): rlmH, Ribosomal RNA large subunit methyltransferase H (B9KEU1; by sequence model)
- Carboxydothermus hydrogenoformans (strain ATCC BAA-161 / DSM 6008 / Z-2901): rlmH, Ribosomal RNA large subunit methyltransferase H (Q3AG04; by sequence model)
- Caulobacter sp. (strain K31): rlmH, Ribosomal RNA large subunit methyltransferase H (B0T320; by sequence model)
- Caulobacter vibrioides (strain ATCC 19089 / CIP 103742 / CB 15) (Caulobacter crescentus): rlmH, Ribosomal RNA large subunit methyltransferase H (Q9A2X3; by sequence model)
- Cellvibrio japonicus (strain Ueda107) (Pseudomonas fluorescens subsp. cellulosa): rlmH, Ribosomal RNA large subunit methyltransferase H (B3PKN1; by sequence model)
- Cereibacter sphaeroides (strain ATCC 17023 / DSM 158 / JCM 6121 / CCUG 31486 / LMG 2827 / NBRC 12203 / NCIMB 8253 / ATH 2.4.1.) (Rhodobacter sphaeroides): rlmH, Ribosomal RNA large subunit methyltransferase H (Q3IZI5; by sequence model)
- Cereibacter sphaeroides (strain ATCC 17025 / ATH 2.4.3) (Rhodobacter sphaeroides): rlmH, Ribosomal RNA large subunit methyltransferase H (A4WNV2; by sequence model)
- Cereibacter sphaeroides (strain ATCC 17029 / ATH 2.4.9) (Rhodobacter sphaeroides): rlmH, Ribosomal RNA large subunit methyltransferase H (A3PMR2; by sequence model)
- Cereibacter sphaeroides (strain KD131 / KCTC 12085) (Rhodobacter sphaeroides): rlmH, Ribosomal RNA large subunit methyltransferase H (B9KMK8; by sequence model)
- Chelativorans sp. (strain BNC1): rlmH, Ribosomal RNA large subunit methyltransferase H (Q11CQ1; by sequence model)
- Christiangramia forsetii (strain DSM 17595 / CGMCC 1.15422 / KT0803) (Gramella forsetii): rlmH, Ribosomal RNA large subunit methyltransferase H (A0M0D0; by sequence model)
- Chromobacterium violaceum (strain ATCC 12472 / DSM 30191 / JCM 1249 / CCUG 213 / NBRC 12614 / NCIMB 9131 / NCTC 9757 / MK): rlmH, Ribosomal RNA large subunit methyltransferase H (Q7P0P9; by sequence model)
- Chromohalobacter israelensis (strain ATCC BAA-138 / DSM 3043 / CIP 106854 / NCIMB 13768 / 1H11) (Chromohalobacter salexigens): rlmH, Ribosomal RNA large subunit methyltransferase H (Q1QXB1; by sequence model)
- Citrifermentans bemidjiense (strain ATCC BAA-1014 / DSM 16622 / JCM 12645 / Bem) (Geobacter bemidjiensis): rlmH, Ribosomal RNA large subunit methyltransferase H (B5EEI1; by sequence model)
- Citrobacter koseri (strain ATCC BAA-895 / CDC 4225-83 / SGSC4696): rlmH, Ribosomal RNA large subunit methyltransferase H (A8AJG7; by sequence model)
- Clostridioides difficile (strain 630) (Peptoclostridium difficile): rlmH, Ribosomal RNA large subunit methyltransferase H (Q181Q1; by sequence model)
- Clostridium acetobutylicum (strain ATCC 824 / DSM 792 / JCM 1419 / IAM 19013 / LMG 5710 / NBRC 13948 / NRRL B-527 / VKM B-1787 / 2291 / W): rlmH, Ribosomal RNA large subunit methyltransferase H (Q97DE2; by sequence model)
- Clostridium beijerinckii (strain ATCC 51743 / NCIMB 8052) (Clostridium acetobutylicum): rlmH, Ribosomal RNA large subunit methyltransferase H (A6M3I3; by sequence model)
- Clostridium botulinum (strain 657 / Type Ba4): rlmH, Ribosomal RNA large subunit methyltransferase H (C3KWC5; by sequence model)
- Clostridium botulinum (strain ATCC 19397 / Type A): rlmH, Ribosomal RNA large subunit methyltransferase H (A7FZD1; by sequence model)
- Clostridium botulinum (strain Alaska E43 / Type E3): rlmH, Ribosomal RNA large subunit methyltransferase H (B2V1Q9; by sequence model)
- Clostridium botulinum (strain Eklund 17B / Type B): rlmH, Ribosomal RNA large subunit methyltransferase H (B2TRC7; by sequence model)
- Clostridium botulinum (strain Hall / ATCC 3502 / NCTC 13319 / Type A): rlmH, Ribosomal RNA large subunit methyltransferase H (A5I7U4; by sequence model)
- Clostridium botulinum (strain Kyoto / Type A2): rlmH, Ribosomal RNA large subunit methyltransferase H (C1FNH5; by sequence model)
- Clostridium botulinum (strain Langeland / NCTC 10281 / Type F): rlmH, Ribosomal RNA large subunit methyltransferase H (A7GJG3; by sequence model)
- Clostridium botulinum (strain Loch Maree / Type A3): rlmH, Ribosomal RNA large subunit methyltransferase H (B1KTH1; by sequence model)
- Clostridium botulinum (strain Okra / Type B1): rlmH, Ribosomal RNA large subunit methyltransferase H (B1IH25; by sequence model)
- Clostridium kluyveri (strain ATCC 8527 / DSM 555 / NBRC 12016 / NCIMB 10680 / K1): rlmH, Ribosomal RNA large subunit methyltransferase H (A5MZP4; by sequence model)
- Clostridium kluyveri (strain NBRC 12016): rlmH, Ribosomal RNA large subunit methyltransferase H (B9E3M4; by sequence model)
- Clostridium novyi (strain NT): rlmH, Ribosomal RNA large subunit methyltransferase H (A0PXE8; by sequence model)
- Clostridium perfringens (strain 13 / Type A): rlmH, Ribosomal RNA large subunit methyltransferase H (Q8XH85; by sequence model)
- Clostridium perfringens (strain ATCC 13124 / DSM 756 / JCM 1290 / NCIMB 6125 / NCTC 8237 / Type A): rlmH, Ribosomal RNA large subunit methyltransferase H (Q0TM49; by sequence model)
- Clostridium perfringens (strain SM101 / Type A): rlmH1, Ribosomal RNA large subunit methyltransferase H 1 (Q0SPV0; by sequence model); rlmH2, Putative ribosomal RNA large subunit methyltransferase H 2 (Q0SPW1)
- Clostridium tetani (strain Massachusetts / E88): rlmH, Ribosomal RNA large subunit methyltransferase H (Q899K8; by sequence model)
- Colwellia psychrerythraea (strain 34H / ATCC BAA-681) (Vibrio psychroerythus): rlmH, Ribosomal RNA large subunit methyltransferase H (Q484R1; by sequence model)
- Coprothermobacter proteolyticus (strain ATCC 35245 / DSM 5265 / OCM 4 / BT): rlmH, Ribosomal RNA large subunit methyltransferase H (B5Y9X7; by sequence model)
- Coxiella burnetii (strain CbuK_Q154) (Coxiella burnetii (strain Q154)): rlmH, Ribosomal RNA large subunit methyltransferase H (B6J870; by sequence model)
- Coxiella burnetii (strain Dugway 5J108-111): rlmH, Ribosomal RNA large subunit methyltransferase H (A9KCR0; by sequence model)
- Cronobacter sakazakii (strain ATCC BAA-894) (Enterobacter sakazakii): rlmH, Ribosomal RNA large subunit methyltransferase H (A7MK41; by sequence model)
- Cupriavidus metallidurans (strain ATCC 43123 / DSM 2839 / NBRC 102507 / CH34) (Ralstonia metallidurans): rlmH, Ribosomal RNA large subunit methyltransferase H (Q1LQB0; by sequence model)
- Cupriavidus necator (strain ATCC 17699 / DSM 428 / KCTC 22496 / NCIMB 10442 / H16 / Stanier 337) (Ralstonia eutropha): rlmH, Ribosomal RNA large subunit methyltransferase H (Q0KD64; by sequence model)
- Cupriavidus pinatubonensis (strain JMP 134 / LMG 1197) (Cupriavidus necator (strain JMP 134)): rlmH, Ribosomal RNA large subunit methyltransferase H (Q46Y95; by sequence model)
- Cupriavidus taiwanensis (strain DSM 17343 / BCRC 17206 / CCUG 44338 / CIP 107171 / LMG 19424 / R1) (Ralstonia taiwanensis (strain LMG 19424)): rlmH, Ribosomal RNA large subunit methyltransferase H (B3R3D9; by sequence model)
- Cytophaga hutchinsonii (strain ATCC 33406 / DSM 1761 / CIP 103989 / NBRC 15051 / NCIMB 9469 / D465): rlmH, Ribosomal RNA large subunit methyltransferase H (Q11RC7; by sequence model)
- Dechloromonas aromatica (strain RCB): rlmH, Ribosomal RNA large subunit methyltransferase H (Q47JQ1; by sequence model)
- Deinococcus deserti (strain DSM 17065 / CIP 109153 / LMG 22923 / VCD115): rlmH, Ribosomal RNA large subunit methyltransferase H (C1CW51; by sequence model)
- Deinococcus geothermalis (strain DSM 11300 / CIP 105573 / AG-3a): rlmH, Ribosomal RNA large subunit methyltransferase H (Q1IXU8; by sequence model)
- Deinococcus radiodurans (strain ATCC 13939 / DSM 20539 / JCM 16871 / CCUG 27074 / LMG 4051 / NBRC 15346 / NCIMB 9279 / VKM B-1422 / R1): rlmH, Ribosomal RNA large subunit methyltransferase H (Q9RWP7; by sequence model)
- Delftia acidovorans (strain DSM 14801 / SPH-1): rlmH, Ribosomal RNA large subunit methyltransferase H (A9BWE1; by sequence model)
- Desulfitobacterium hafniense (strain DSM 10664 / DCB-2): rlmH, Ribosomal RNA large subunit methyltransferase H (B8G0H2; by sequence model)
- Desulfitobacterium hafniense (strain Y51): rlmH, Ribosomal RNA large subunit methyltransferase H (Q24MD8; by sequence model)
- Desulfofundulus thermocisternus (Desulfotomaculum thermocisternum): rlmH, Ribosomal RNA large subunit methyltransferase H (Q9ZH20; by sequence model)
- Desulforamulus reducens (strain ATCC BAA-1160 / DSM 100696 / MI-1) (Desulfotomaculum reducens): rlmH, Ribosomal RNA large subunit methyltransferase H (A4J9P0; by sequence model)
- Desulfotalea psychrophila (strain LSv54 / DSM 12343): rlmH, Ribosomal RNA large subunit methyltransferase H (Q6AL30; by sequence model)
- Desulfovibrio desulfuricans (strain ATCC 27774 / DSM 6949 / MB): rlmH, Ribosomal RNA large subunit methyltransferase H (B8IYS8; by sequence model)
- Dichelobacter nodosus (strain VCS1703A): rlmH, Ribosomal RNA large subunit methyltransferase H (A5EY47; by sequence model)
- Dictyoglomus thermophilum (strain ATCC 35947 / DSM 3960 / H-6-12): rlmH, Ribosomal RNA large subunit methyltransferase H (B5YER1; by sequence model)
- Dictyoglomus turgidum (strain DSM 6724 / Z-1310): rlmH, Ribosomal RNA large subunit methyltransferase H (B8E0D5; by sequence model)
- Dinoroseobacter shibae (strain DSM 16493 / NCIMB 14021 / DFL 12): rlmH, Ribosomal RNA large subunit methyltransferase H (A8LKJ4; by sequence model)
- Ectopseudomonas mendocina (strain ymp) (Pseudomonas mendocina): rlmH, Ribosomal RNA large subunit methyltransferase H (A4XYY1; by sequence model)
- Edwardsiella ictaluri (strain 93-146): rlmH, Ribosomal RNA large subunit methyltransferase H (C5BGD2; by sequence model)
- Enterobacter sp. (strain 638): rlmH, Ribosomal RNA large subunit methyltransferase H (A4W822; by sequence model)
- Enterococcus faecalis (strain ATCC 700802 / V583): rlmH, Ribosomal RNA large subunit methyltransferase H (P59732; by sequence model)
- Erwinia tasmaniensis (strain DSM 17950 / CFBP 7177 / CIP 109463 / NCPPB 4357 / Et1/99): rlmH, Ribosomal RNA large subunit methyltransferase H (B2VBM9; by sequence model)
- Erythrobacter litoralis (strain HTCC2594): rlmH, Ribosomal RNA large subunit methyltransferase H (Q2N6F2; by sequence model)
- Escherichia coli (strain 55989 / EAEC): rlmH, Ribosomal RNA large subunit methyltransferase H (B7L9I0; by sequence model)
- Escherichia coli (strain ATCC 8739 / DSM 1576 / NBRC 3972 / NCIMB 8545 / WDCM 00012 / Crooks): rlmH, Ribosomal RNA large subunit methyltransferase H (B1IYH2; by sequence model)
- Escherichia coli (strain K12 / DH10B): rlmH1, Ribosomal RNA large subunit methyltransferase H (B1X631; by sequence model)
- Escherichia coli (strain K12 / MC4100 / BW2952): rlmH, Ribosomal RNA large subunit methyltransferase H (C4ZWC3; by sequence model)
- Escherichia coli (strain SE11): rlmH, Ribosomal RNA large subunit methyltransferase H (B6I146; by sequence model)
- Escherichia coli (strain SMS-3-5 / SECEC): rlmH, Ribosomal RNA large subunit methyltransferase H (B1LL85; by sequence model)
- Escherichia coli (strain UTI89 / UPEC): rlmH, Ribosomal RNA large subunit methyltransferase H (Q1RES6; by sequence model)
- Escherichia coli O127:H6 (strain E2348/69 / EPEC): rlmH, Ribosomal RNA large subunit methyltransferase H (B7UKS6; by sequence model)
- Escherichia coli O139:H28 (strain E24377A / ETEC): rlmH, Ribosomal RNA large subunit methyltransferase H (A7ZJ25; by sequence model)
- Escherichia coli O157:H7: rlmH, Ribosomal RNA large subunit methyltransferase H (P0A8J0; by sequence model)
- Escherichia coli O157:H7 (strain EC4115 / EHEC): rlmH, Ribosomal RNA large subunit methyltransferase H (B5YQI8; by sequence model)
- Escherichia coli O17:K52:H18 (strain UMN026 / ExPEC): rlmH, Ribosomal RNA large subunit methyltransferase H (B7N9P2; by sequence model)
- Escherichia coli O1:K1 / APEC: rlmH, Ribosomal RNA large subunit methyltransferase H (A1A8R1; by sequence model)
- Escherichia coli O45:K1 (strain S88 / ExPEC): rlmH, Ribosomal RNA large subunit methyltransferase H (B7MFQ9; by sequence model)
- Escherichia coli O6:H1 (strain CFT073 / ATCC 700928 / UPEC): rlmH, Ribosomal RNA large subunit methyltransferase H (P0A8I9; by sequence model)
- Escherichia coli O6:K15:H31 (strain 536 / UPEC): rlmH, Ribosomal RNA large subunit methyltransferase H (Q0TK37; by sequence model)
- Escherichia coli O7:K1 (strain IAI39 / ExPEC): rlmH, Ribosomal RNA large subunit methyltransferase H (B7NLZ5; by sequence model)
- Escherichia coli O8 (strain IAI1): rlmH, Ribosomal RNA large subunit methyltransferase H (B7M5G3; by sequence model)
- Escherichia coli O81 (strain ED1a): rlmH, Ribosomal RNA large subunit methyltransferase H (B7MRS3; by sequence model)
- Escherichia coli O9:H4 (strain HS): rlmH, Ribosomal RNA large subunit methyltransferase H (A7ZXR2; by sequence model)
